FASLG signalling
Organism: Mus musculus
Source: CellChatDB v2

Ligand -> receptor pairs (+ joins subunits):
1. Fasl -> Fas (secreted signaling; KEGG: mmu04060)

Ligand-side genes: Fasl
Receptor genes: Fas (Tumor necrosis factor receptor superfamily member 6)